Automatic matches of the figure's words to Homo sapiens gene names (unchecked): CYP46A1

Caption: Regulation of cholesterol homeostasis by CYP46A1 is neuroprotective in Huntington’s disease. Left : Cholesterol homeostasis is dramatically dysregulated in Huntington’s disease (HD). Despite a decrease of lanosterol and 7-lathosterol, cholesterol is slightly increased, due to down regulation of CYP46A1 expression. Right : Restoration of CYP46A1 expression in Huntington’s disease increases cholesterol catabolism, thereby decreasing cholesterol content. It also increases levels of lanosterol and desmosterol, which protect striatal neurons from Exp-HTT-mediated toxicity. CYP46A1 displays a potent neuroprotective effect in Huntington’s disease likely by increasing cholesterol turnover and Bloch pathway activity.
Paper: CYP46A1, the rate-limiting enzyme for cholesterol degradation, is neuroprotective in Huntington’s disease. Lydie Boussicault, et al. Brain. 2016 Mar;139(3):953-970. PMC4766376, F7
Pathway figure: Regulation of cholesterol homeostasis by CYP46A1 is neuroprotective in Huntington’s disease
